Relations of Homo sapiens SPATA2L in Comparative Toxicogenomics Database, through Pathway Commons

SPATA2L is affected by 2,3,7,8-tetrachlorodibenzodioxine [PMID 21632981]; Delta(9)-tetrahydrocannabinol [PMID 29691375]; Licochalcone B [PMID 33647349]; N(alpha)-methyl-L-tryptophan [PMID 31054353]; Zinc deficiency [PMID 18593933]; amiodarone [PMID 19774075]; benzo[a]pyrene [PMID 27901495]; cisplatin [PMID 27392435]; coumestrol [PMID 19167446]; cyclosporin A [PMID 25270620, 25562108]; diazinon [PMID 22964155]; genistein [PMID 16705744]; iron dichloride [PMID 35984750]; ozone [PMID 35430440]; paracetamol [PMID 21420995, 29067470, 33387578]; quercetin [PMID 21632981]; valproic acid [PMID 23179753, 25979313].